Synthetic Carbohydrate Chemistry and Translational Medicine
Synthetic Carbohydrate Chemistry and Translational Medicine. Sachin S Shivatare, et al. J Org Chem. ;85(24):15780-15800. PMC8312278, F6

Glycosylation probes for selective glycan labeling. (A) Examples of modified sugars for incorporation into the glycoconjugates through glycan biosynthetic pathway. (B) Tagging methods and coupling strategies.
